Organism: Homo sapiens
Source: CollecTRI2
Regulator class: candidate transcription cofactor
Content: signed links from curated resources and from text mining of abstracts (ExTRI2); counts in brackets are statements of an increase or a decrease

Activated targets (8):
- CCND1 (cyclin D1): ExTRI2; PMID 10600818
- CDK2 (cyclin dependent kinase 2): ExTRI2 (2 up, 0 down); PMID 36067171, 7885450
- CDK4 (cyclin dependent kinase 4): ExTRI2 (2 up, 0 down); PMID 15065884, 10600818
- CDK7 (cyclin dependent kinase 7): ExTRI2; PMID 16115885, 11113184
- CDKL2 (cyclin dependent kinase like 2): ExTRI2; PMID 10722743
- CTBP2 (C-terminal binding protein 2): ExTRI2; PMID 23393140
- POLA1 (DNA polymerase alpha 1, catalytic subunit): ExTRI2; PMID 7759535
- RARA (retinoic acid receptor alpha): ExTRI2; PMID 16769902

Repressed targets (2):
- CDK1 (cyclin dependent kinase 1): ExTRI2 (1 up, 1 down); PMID 11327730, 14731846, 17012222
- XIAP (X-linked inhibitor of apoptosis): ExTRI2 (1 up, 1 down); PMID 19176394

Targets with no sign in the literature, given a positive sign by the database's default rules (1):
- APC (APC regulator of Wnt signaling pathway): ExTRI2; PMID 9268294

Regulator: CCNH (cyclin H)
